SBML model, repository KevinJChen/cellcollective: Neurotransmitter Signaling Pathway

Publication: PMID 17010384

Background A Boolean network is a simple computational model that may provide insight into the overall behavior of genetic networks and is represented by variables with two possible states (on/off), of the individual nodes/genes of the network. In this study, a Boolean network model has been used to simulate a molecular pathway between two neurotransmitter receptor, dopamine and glutamate receptor, systems in order to understand the consequence of using logic gate rules between nodes, which have two possible states (active and inactive). Results The dynamical properties of this Boolean network model of the biochemical pathway shows that, the pathway is stable and that, deletion/knockout of certain biologically important nodes cause significant perturbation to this network. The analysis clearly shows that in addition to the expected components dopamine and dopamine receptor 2 (DRD2), Ca2+ ions play a critical role in maintaining stability of the pathway. Conclusion So this method may be useful for the identification of potential genetic targets, whose loss of function in biochemical pathways may be responsible for disease onset. The molecular pathway considered in this study has been implicated with a complex disorder like schizophrenia, which has a complex multifactorial etiology.

Compartments: cytosol

Species
- Glutamate: symbol S_1; initial 0; levels 0-1. PubChem ID: CID 23672308
- Tryosine_hydroxylase: symbol S_2; initial 0; levels 0-1. Tyrosine 3-monooxygenase, UniProt ID: P07101
- DARPP32: symbol S_3; initial 0; levels 0-1. Protein phosphatase 1 regulatory subunit 1B UniProt ID:Q9UD71
- Glutamate_Receptor: symbol S_4; initial 0; levels 0-1. Glutamate Receptor 1 UniProt ID: P42261
- Calcineurin: symbol S_5; initial 0; levels 0-1. Heterodimer composed of one catalytic subunit and one regulatory subunit. There are three isoforms of the catalytic subunit:
- Exocytosis: symbol S_6; initial 0; levels 0-1. A form of active and bulk transport that enables cells to expell molecules, such as neurotransmitters, out of the cell.
- Dopamine_Receptor_2: symbol S_7; initial 0; levels 0-1. D(2) dopamine receptor UniProt ID: P14416
- Dopamine: symbol S_8; initial 0; levels 0-1. PubChem ID: CID 681
- Packaging_Proteins: symbol S_9; initial 0; levels 0-1
- Adenylate_cyclase: symbol S_10; initial 0; levels 0-1. Adenylate cyclase type 9 UnitProt ID: O60503
- Dopamine_Receptor_1: symbol S_11; initial 0; levels 0-1. UniProt ID: P21728 D(1A) domaine receptor
- Protein_Phosphatase_1: symbol S_12; initial 0; levels 0-1. Each protein phosphatase 1 molecule consists of a catalytic subunit and one or several regulatory subunits. Isoforms of the catalytic subunit
- Protein_Kinase_A: symbol S_13; initial 0; levels 0-1. Holoenzyme consisting of a regulatory subunit dimer and a catalytic subunit bound to each regulatory subunit. Isoforms of the catalytic subunits:
- Phospholipase_C: symbol S_14; initial 0; levels 0-1. Membrane Associated: Phospholipase A2, membrane associated, UniProt ID: P14555 or cytosolic: Cytosolic phospholipase A2,
- Calcium: symbol S_15; initial 0; levels 0-1. Calcium Ion PubChem ID: CID 271
- COMT: symbol S_16; initial 0; levels 0-1. COMT protein UniProt ID: Q9BWC7

Logical rules
- Glutamate: level 1 if S_1 = 1; otherwise 0
   inputs: Glutamate (activates)
   Glutamate activates itself [1].
- Tryosine_hydroxylase: level 1 if S_2 = 1; otherwise 0
   inputs: Tryosine_hydroxylase (activates)
   Tyrosine hydroxylase activates itself [1].
- DARPP32: level 1 if S_13 = 1 and not (S_5 = 1); otherwise 0
   inputs: Calcineurin (inhibits), Protein_Kinase_A (activates)
   DARPP32 is activated by protein kinase A and not by calcineurin [1].
- Glutamate_Receptor: level 1 if S_13 = 1 and S_1 = 1 and not (S_12 = 1); otherwise 0
   inputs: Protein_Phosphatase_1 (inhibits), Protein_Kinase_A (activates), Glutamate (activates)
   The activation of glutamate receptor, needs the presence of both protein kinase A and the ligand, glutamate therefore, a ??AND?? gate between protein kinase A and glutamate, ??AND NOT?? protein phosphatase 1 [1].
- Calcineurin: level 1 if S_15 = 1; otherwise 0
   inputs: Calcium (activates)
   The intracellular calcium activates calcineurin [1,2].
- Exocytosis: level 1 if S_9 = 1; otherwise 0
   inputs: Packaging_Proteins (activates)
   Presence of packaging proteins causes exocytosis [1].
- Dopamine_Receptor_2: level 1 if S_8 = 1; otherwise 0
   inputs: Dopamine (activates)
   Dopamine directly activates dopamine receptor 2 [1].
- Dopamine: level 1 if S_2 = 1 and not (S_16 = 1); otherwise 0
   inputs: COMT (inhibits), Tryosine_hydroxylase (activates)
   Tyrosine hydroxylase up-regulates dopamine, and COMT down-regulates dopamine. Tyrosine hydroxylase and not COMT activates dopamine [1].
- Packaging_Proteins: level 1 if S_4 = 1; otherwise 0
   inputs: Glutamate_Receptor (activates)
   Activation of glutamate receptor results in activation of the packaging proteins [1].
- Adenylate_cyclase: level 1 if S_11 = 1 and not (S_7 = 1); otherwise 0
   inputs: Dopamine_Receptor_2 (inhibits), Dopamine_Receptor_1 (activates)
   Adenylate cyclase is activated by dopamine receptor 1 and not by dopamine receptor 2 [1].
- Dopamine_Receptor_1: level 1 if S_8 = 1; otherwise 0
   inputs: Dopamine (activates)
   Dopamine directly activates dopamine receptor 1 [1].
- Protein_Phosphatase_1: level 1 if not (S_3 = 1); otherwise 0
   inputs: DARPP32 (inhibits)
   DARPP32 inhibits protein phosphatase 1 [1].
- Protein_Kinase_A: level 1 if S_10 = 1; otherwise 0
   inputs: Adenylate_cyclase (activates)
   Adenylate cyclase directly activates protein kinase A [1].
- Phospholipase_C: level 1 if S_7 = 1; otherwise 0
   inputs: Dopamine_Receptor_2 (activates)
   The dopamine receptor 2 directly activates phospholipase C [1].
- Calcium: level 1 if S_4 = 1 or S_14 = 1; otherwise 0
   inputs: Glutamate_Receptor (activates), Phospholipase_C (activates)
   Calcium is activated by either phospholipase C or glutamate receptor [1].
- COMT: level 1 if S_8 = 1; otherwise 0
   inputs: Dopamine (activates)
   Dopamine directly activates COMT [1].